Data on one enzyme class from the literature (BRENDA) (part 1 of 2)

Natural substrates and products:
- histone-mediated pro-plasma hyaluronan-binding protein activation in plasma leads to the formations of bradykinin and plasma hyaluronan-binding protein-alpha2-antiplasmin complex as well as histone degradation; Mus musculus [Yamamichi 2011]
- regulation of FSAP activity is dependent on its EGF-3 domain and over-expression of active variants induces cell death; Homo sapiens [Muhl 2009]
- role in hemostasis is likely; Homo sapiens [Romisch 2002]
- factor VII + H2O -> activated factor VII + ?; Homo sapiens, Mus musculus [Kanse 2012, Yamamichi 2011, Sidelmann 2011]
- fibrinogen + ? -> ? (cleaves the alpha-chain at multiple sites and the beta-chain between lysine53 and lysine54 but not the gamma-chain); Homo sapiens [Choi-Miura 2001a]
- Fibrinogen + H2O -> ?; Homo sapiens [Sidelmann 2011]
- Fibrinogen + H2O -> ? (cleaves the alpha-chain at multiple sites and the beta-chain between lysine53 and lysine54 but not the gamma-chain); Homo sapiens [Choi-Miura 2004]
- fibronectin + ? -> ?; Homo sapiens [Choi-Miura 2001a]
- Fibronectin + H2O -> ?; Homo sapiens [Choi-Miura 2004]
- high molecular weight kininogen profactor + H2O -> activated kininogen + bradykinin; Homo sapiens [Etscheid 2005]
- high molecular weight kininogen profactor + H2O -> activated kininogen + bradykinin (activates kininogen, cleaves between Arg419 and Lys 420); Homo sapiens [Etscheid 2002]
- platelet-derived growth factor-BB + H2O -> ? (the enzyme inhibits platelet-derived growth factor-BB); Homo sapiens [Kanse 2012]
- Protein + H2O -> ?; Homo sapiens, Bos taurus, Oryctolagus cuniculus, Equus sp. [Etscheid 2000, Romisch 2002, Etscheid 2002, Choi-Miura 2001a, Choi-Miura 2001b, Kannemeier 2001, Hunfeld 1999, Vostrov 2000]
- Protein + H2O -> ? (cleaves C-terminal side of Arg effectively and that of Lys weakly); Homo sapiens [Choi-Miura 2001c]
- prourokinase + H2O -> urokinase + ?; Homo sapiens, Mus musculus [Kanse 2012, Yamamichi 2011]
- tissue factor pathway inhibitor + H2O -> ? (the enzyme inhibits tissue factor pathway inhibitor, cleavage occurs between kringle domains K1 and K2 (Lys86-Thr87), as well as in the active site of K2 (Arg107-Gly108) and K3 (Arg199-Ala200) domains); Homo sapiens [Kanse 2012]

Substrates and products:
- FSAP circulates as single-chain zymogen in plasma, which is autoactivated to an enzymatically active two-chain form; Homo sapiens [Wygrecka 2007]
- enzyme displays pro-urokinase-activating properties as well as factor VII-activating protease activity; Homo sapiens [Kannemeier 2001]
- extracellular activity of HABP affects gene expression level through phosphorylation of two transcription factors, the cAMP responsive element binding protein CREB and the protooncogene c-Myc; Homo sapiens [Kress 2006]
- no substrates: prothrombin, plasminogen; Homo sapiens [Choi-Miura 2001a]
- pro-plasma hyaluronan-binding protein autoproteolytically converts to an active two-chain form with the aid of an effector such as spermidine and heparin. Tannic acid, delphinidin, hamamelitannin, (-)-epicatechin gallate, and 3,5-di-O-caffeoylquinic inhibit spermidine-induced pro-plasma hyaluronan-binding protein autoactivation; Homo sapiens [Yamamoto 2011]
- single-chain inactive zymogen is autoactivated to the two-chain active enzyme; Homo sapiens [Kanse 2008]
- substrate Ala-Lys-Nle-Arg-7-amido-4-methylcoumarin is based on a representive FSAP-cleaved sequence obtained from positional scanning substrate combinatorial library method. The results show a predilection for cleavage at a cluster of basic amino acids on the nonprime side. Molecular modelling studies show a preference for Arg over Lys at the P1 site; Homo sapiens [Kara 2017]
- zymogen undergoes autocatalytic activation; Homo sapiens [Etscheid 2008]
- Ala-Lys-Nle-Arg-7-amido-4-methylcoumarin + H2O -> Ala-Lys-Nle-Arg + 7-amino-4-methylcoumarin; Homo sapiens [Kara 2017]
- basic fibroblast growth factor + H2O -> ?; Homo sapiens [Etscheid 2008]
- basic fibroblast growth factor + H2O -> ? (HABP activates the p44/42-dependent MAPK (ERK1/2) signalling cascade independent of the B2-receptor, involving the fibroblast growth factor receptor-1 and basic fibroblast growth factor. This signalling pathway leads to phosphorylation of the kinases Raf, MEK1/2 and ERK1/2); Homo sapiens [Kress 2006]
- benzoyl-Ile-Glu(gamma-OR)-Gly-Arg-4-nitroanilide + H2O -> benzoyl-Ile-Glu(gamma-OR)-Gly-Arg + 4-nitroaniline (i.e. A-2222, weak chromogenic substrate); Homo sapiens [Hunfeld 1999]
- CH2SO2-D-cyclohexylalanine-butanoyl-Arg-4-nitroanilide + H2O -> CH2SO2-D-cyclohexylalanine-butanoyl-Arg + 4-nitroaniline (i.e. Pefa-5979, chromogenic substrate); Homo sapiens [Hunfeld 1999]
- CH2SO2-D-cyclohexylglycine-Gly-Arg-4-nitroanilide -> CH2SO2-D-cyclohexylglycine-Gly-Arg + 4-nitroaniline (i.e. Pefa-3107, chromogenic substrate); Homo sapiens [Hunfeld 1999]
- CH3-OCO-D-cyclohexylalanine-Gly-Arg-4-nitroanilide + H2O -> CH3-OCO-D-cyclohexylalanine-Gly-Arg + 4-nitroaniline (i.e. Pefa-5523, chromogenic substrate); Homo sapiens [Hunfeld 1999]
- coagulation factor FVII + H2O -> ?; Homo sapiens [Etscheid 2000]
- CTCF + H2O -> ? (essential factor for optimal transcription from the amyloid beta-protein precursor promoter, enzyme cleaves CTCF at three major sites); Homo sapiens, Bos taurus, Oryctolagus cuniculus, Equus sp. [Vostrov 2000]
- D-Ala-cyclohexyltyrosine-Lys-4-nitroanilide + H2O -> D-Ala-cyclohexyltyrosine-Lys + 4-nitroaniline (i.e. Pefa-5329, weak chromogenic substrate); Homo sapiens [Hunfeld 1999]
- D-cyclohexylglycine-Ala-Arg-4-nitroanilide + H2O -> D-cyclohexylglycine-Ala-Arg + 4-nitroaniline (i.e. Pefa-5114, good chromogenic substrate); Homo sapiens [Hunfeld 1999]
- D-isoleucyl-L-prolyl-L-arginine-p-nitroanilide + H2O -> ?; Homo sapiens [Muhl 2007]
- D-Lys(benzyloxycarbonyl)-Pro-Arg-4-nitroanilide + H2O -> D-Lys(benzyloxycarbonyl)-Pro-Arg + 4-nitroaniline (i.e. Pefa-5773, chromogenic substrate); Homo sapiens [Hunfeld 1999]
- D-Phe-Pip-Arg-4-nitroanilide + H2O -> D-Phe-Pip-Arg + 4-nitroaniline (i.e. S-2238, chromogenic substrate); Homo sapiens [Hunfeld 1999]
- DL-pyroglutamic acid-cyclohexylglycine-Arg-4-nitroanilide + H2O -> DL-pyroglutamic acid-cyclohexylglycine-Arg + 4-nitroaniline (i.e. Pefa-3297, good chromogenic substrate); Homo sapiens [Hunfeld 1999]
- factor V + H2O -> ?; Homo sapiens [Etscheid 2000, Romisch 2002]
- factor VII + H2O -> ?; Homo sapiens [Romisch 2002, Kanse 2008]
- factor VII + H2O -> activated factor VII + ?; Homo sapiens [Yamamoto 2011]
- factor VIII + H2O -> ?; Homo sapiens [Etscheid 2000, Romisch 2002]
- Fibrinogen + H2O -> ?; Homo sapiens [Romisch 2002, Kanse 2008, Etscheid 2018]
- fibroblast growth factor receptor 1 + H2O -> ? (HABP activates the p44/42-dependent MAPK (ERK1/2) signalling cascade independent of the B2-receptor, involving the fibroblast growth factor receptor-1 and basic fibroblast growth factor. This signalling pathway leads to phosphorylation of the kinases Raf, MEK1/2 and ERK1/2); Homo sapiens [Kress 2006]
- Fibronectin + H2O -> ?; Homo sapiens [Romisch 2002]
- high molecular weight kininogen + H2O -> activated cofactor kininogen + bradykinin (activates kininogen); Homo sapiens [Etscheid 2002]
- high molecular weight kininogen + H2O -> low molecular weight kininogen + bradykinin; Homo sapiens [Etscheid 2008, Kanse 2008]
- high molecular weight kininogen + H2O -> low molecular weight kininogen + bradykinin (HABP triggers Ca2+ release in HUVEC cells via the bradykinin B2 receptor); Homo sapiens [Kress 2006]
- histone + H2O -> ?; Homo sapiens [Grasso 2018]
- kininogen + H2O -> bradykinin + ?; Homo sapiens [Romisch 2002]
- L-pyroglutamic acid-cyclo-hexylglycine-Arg-para-nitroanilide + H2O -> ? (P-3342, fluorogenic substrate); Homo sapiens [Etscheid 2000]
- L-pyroglutamic acid-Pro-Arg-4-nitroanilide + H2O -> L-pyroglutamic acid-Pro-Arg + 4-nitroaniline (i.e. S-2366, chromogenic substrate); Homo sapiens [Hunfeld 1999]
- L-pyroglutamylglycyl-L-arginine-p-nitroanilide + H2O -> L-pyroglutamylglycyl-L-arginine + p-nitroaniline; Homo sapiens [Muhl 2009]
- low molecular weight kininogen + H2O -> bradykinin + ?; Homo sapiens [Etscheid 2002]
- N-tert-butoxycarbonyl-Phe-Ser-Arg-7-amido-4-methylcoumarin + H2O -> N-tert-butoxycarbonyl-Phe-Ser-Arg + 7-amino-4-methylcoumarin (synthetic substrate); Homo sapiens [Choi-Miura 2001b]
- plasminogen activator precursor + H2O -> ?; Homo sapiens [Etscheid 2000]
- platelet derived growth factor-AA + H2O -> ?; Homo sapiens [Etscheid 2008]
- platelet derived growth factor-BB + H2O -> ?; Homo sapiens [Etscheid 2008]
- platelet-derived growth factor-BB + H2O -> ?; Homo sapiens [Muhl 2007, Shibamiya 2007, Kanse 2008]
- pro-uPA + H2O -> ?; Homo sapiens [Kanse 2008]
- pro-uPa + H2O -> uPa; Homo sapiens [Parahuleva 2008]
- Protein + H2O -> ?; Homo sapiens [Choi-Miura 2001c]
- prourokinase + H2O -> ?; Homo sapiens [Romisch 2002]
- prourokinase + H2O -> urokinase + ?; Homo sapiens [Yamamoto 2011]
- S-2288 + H2O -> ?; Homo sapiens [Wygrecka 2007]
- single chain urokinase type plasminogen activator + H2O -> two chain urokinase type plasminogen activator; Homo sapiens [Choi-Miura 2004]
- Spectrozyme TH + H2O -> ? + 4-nitroaniline; Mus musculus, Homo sapiens [Yamamichi 2011, Yamamoto 2011]
- tissue type plasminogen activator + H2O -> ?; Homo sapiens [Etscheid 2008]
- transcription factor of amyloid beta protein precursor + H2O -> ?; Homo sapiens [Romisch 2002]
- urinary plasminogen activator + ? -> ? (converts the inactive single chain urinary plasminogen activator to the active two chain form); Homo sapiens [Choi-Miura 2001a]
- vacular endothelial cell growth factor + H2O -> ?; Homo sapiens [Etscheid 2008]
- Vitronectin + H2O -> ?; Homo sapiens [Romisch 2002]
- Z-D-Arg-Gly-Arg-4-nitroanilide + H2O -> Z-D-Arg-Gly-Arg + 4-nitroaniline (i.e. S-2765, good chromogenic substrate); Homo sapiens [Hunfeld 1999]

Metals and ions:
- Ca2+ (strong dependence, 3.5-4fold increase of activity at 1 mM); Homo sapiens [Hunfeld 1999]
- Mg2+ (activates at 2 mM); Homo sapiens [Hunfeld 1999]
- Mn2+ (activates at 2 mM); Homo sapiens [Hunfeld 1999]

Activators (+):
- FSAP is upregulated by inflammatory mediators; Homo sapiens [Kanse 2008]
- TNF-alpha has no effect; Homo sapiens [Parahuleva 2008]
- chondroitin sulfate (increases kininogen cleavage at above 1 mg/ml); Homo sapiens [Etscheid 2002]
- Dextran sulfate (enhances autofragmentation and serine protease activity); Homo sapiens [Choi-Miura 2001b]
- Dextran sulfate (strongly accelerates autoactivation, strongest acceleration at 0.02 mg/ml of 5-kDa-dextran sulfate); Homo sapiens [Etscheid 2000]
- heparan sulfate; Homo sapiens [Etscheid 2008]
- heparan sulfate (increases kininogen cleavage at at 0.5-2 mg/ml); Homo sapiens [Etscheid 2002]
- heparin; Homo sapiens [Shibamiya 2007, Etscheid 2008, Wygrecka 2007]
- heparin (activates single-chain inactivate zymogen to the two-chain active enzyme); Homo sapiens [Kanse 2008]
- heparin (enhances autoactivation); Homo sapiens [Kannemeier 2001]
- heparin (increases kininogen cleavage at at 5-47 U/ml); Homo sapiens [Etscheid 2002]
- heparin (strongly accelerates autoactivation, optimum concentration: 5-10 U/ml, presence of 7.5 U/ml reduces the half-life of the proenzyme from 12 min to 3.5 min); Homo sapiens [Etscheid 2000]
- heparin (supports autoactivation); Homo sapiens [Romisch 2002]
- histone (histones H1, H2A, H2B, H3, and H4 promote pro-plasma hyaluronan-binding protein autoactivation in vivo. Histones do not affect enzymatic activity of the active form of plasma hyaluronan-binding protein); Mus musculus [Yamamichi 2011]
- hyaluronic acid (activates single-chain inactivate zymogen to the two-chain active enzyme); Homo sapiens [Kanse 2008]
- IL-6 (stimulates FSAP mRNA expression 5.5fold at 24 h); Homo sapiens [Parahuleva 2008]
- IL-8 (can stimulate the expression of HABP mRNA in lung microvascular endothelial cells and in bronchial epithelial cells); Homo sapiens [Etscheid 2008]
- IL-alpha (stimulates FSAP mRNA expression 4fold at 24 h); Homo sapiens [Parahuleva 2008]
- LPS (stimulates FSAP mRNA expression 6fold after 1 h, reaching a plateau at 2 h (7fold stimulation) and gradually decreases until returning to the base level at 24 h); Homo sapiens [Parahuleva 2008]
- phosphatidylethanolamine (enhances autofragmentation and serine protease activity at 0.001 mg/ml and 0.00001 mg/ml); Homo sapiens [Choi-Miura 2001b]
- poly-L-lysine; Homo sapiens [Romisch 2002]
- poly-L-lysine (FSAP is exclusively activated by the positively charged surfaces polyethylenimine and poly-L-lysine); Homo sapiens [Sperling 2017]
- poly-L-lysine (faciliates autocatalytic activation); Homo sapiens [Etscheid 2008]
- poly-L-lysine (strongly accelerates autoactivation); Homo sapiens [Etscheid 2000]
- polyethylenimine (FSAP is exclusively activated by the positively charged surfaces polyethylenimine and poly-L-lysine); Homo sapiens [Sperling 2017]
- RNA; Homo sapiens [Wygrecka 2007]
- RNA (activates single-chain inactivate zymogen to the two-chain active enzyme); Homo sapiens [Kanse 2008]
- RNA (faciliates autocatalytic activation); Homo sapiens [Etscheid 2008]
- RNA (natural or artificial RNA is an effective cofactor for FSAP mediated platelet-derived growth factor-BB degradation, whereas the effect of DNA is weak); Homo sapiens [Shibamiya 2007]
- UpA; Homo sapiens [Kanse 2008]
- urokinase (potential physiological activator); Homo sapiens [Romisch 2002]

Inhibitors (-):
- alpha1-proteinase inhibitor and antithrombin III have no effect, no complex formation is observed; Homo sapiens [Wygrecka 2007]
- complex formation of FSAP with inhibitors results in rapid internalization of the complexes by low-density lipoprotein receptor-related protein via receptor-mediated endocytosis; Homo sapiens [Kanse 2008]
- alpha1-proteinase (less efficient inhibition); Homo sapiens [Hunfeld 1999]
- Alpha1-proteinase inhibitor; Homo sapiens [Kanse 2008]
- alpha2 antiplasmin (inhibits autoactivation at physiological concentrations); Homo sapiens [Etscheid 2000]
- alpha2-antiplasmin; Homo sapiens [Choi-Miura 2004]
- alpha2-antiplasmin (most efficient inhibition); Homo sapiens [Hunfeld 1999]
- alpha2-antiplasmin (potent inhibitor); Homo sapiens [Romisch 2002]
- alpha2-antiplasmin (potently inhibits amidolytic activity of FSAP, but no complex formation can be observed); Homo sapiens [Wygrecka 2007]
- alpha2-Plasmin inhibitor; Homo sapiens [Kanse 2008]
- antithrombin; Homo sapiens [Kanse 2008]
- antithrombin (potent inhibitor only in presence of heparin); Homo sapiens [Romisch 2002]
- Aprotinin; Homo sapiens [Romisch 2002, Choi-Miura 2004, Kress 2006, Kanse 2012]
- Aprotinin (at high concentrations); Bos taurus, Equus sp., Homo sapiens, Oryctolagus cuniculus [Vostrov 2000]
- Aprotinin (most efficient inhibition); Homo sapiens [Hunfeld 1999]
- Aprotinin (potent serine protease inhibitor, inhibits autoactivation at physiological concentrations); Homo sapiens [Etscheid 2000]
- C1 esterase inhibitor (inhibits autoactivation at physiological concentrations); Homo sapiens [Etscheid 2000]
- C1 inhibitor; Homo sapiens [Choi-Miura 2004, Kanse 2008]
- C1 inhibitor (potently inhibits amidolytic activity of FSAP, but no complex formation can be observed); Homo sapiens [Wygrecka 2007]
- C1-esterase inhibitor (less efficient inhibition); Homo sapiens [Hunfeld 1999]
- C1-inhibitor (potent inhibitor); Homo sapiens [Romisch 2002]
- Ca2+ (inhibits autoactivation and stabilizes the proenzyme); Homo sapiens [Kannemeier 2001]
- Ca2+ (stabilizes proenzyme); Homo sapiens [Romisch 2002]
- Co2+ (inhibits at 2 mM); Homo sapiens [Hunfeld 1999]
- Cu2+ (inhibits at 2 mM); Homo sapiens [Hunfeld 1999]
- inhibitor C1 (C1 inhibitor of the serpin family, forms a complex with the enzyme, 50% inhibition at 0.001 mg/ml); Homo sapiens [Choi-Miura 2001b]
- inter-alpha-trypsin inhibitor; Homo sapiens [Choi-Miura 2004]
- inter-alpha-trypsin inhibitor (potent inhibitor); Homo sapiens [Romisch 2002]
- KPI domain of amyloid-beta precursor protein (complete inhibition at 0.012 mg/ml); Bos taurus, Equus sp., Homo sapiens, Oryctolagus cuniculus [Vostrov 2000]
- leupeptin (at high concentrations); Bos taurus, Equus sp., Homo sapiens, Oryctolagus cuniculus [Vostrov 2000]
- phenylmethylsulfonyl fluoride (at high concentrations); Bos taurus, Equus sp., Homo sapiens, Oryctolagus cuniculus [Vostrov 2000]
- plasminogen activator inhibitor-1; Homo sapiens [Kanse 2008]
- plasminogen activator inhibitor-1 (potently inhibits amidolytic activity of FSAP, FSAP-plasminogen activator inhibitor-1 complex formation. Residue Arg346 is a critical recognition element on plasminogen activator inhibitor-1 for interaction with FSAP. RNA, but not DNA, fragments (more than 400 nucleotides in length) dramatically enhance reactivity of plasminogen activator inhibitor-1 with FSAP. Reactivity can be also enhanced by vitronectin. Also antagonizes FSAP-driven inhibition of vascular smooth muscle cell proliferation); Homo sapiens [Wygrecka 2007]
- PPACK (potent serine protease inhibitor, inhibits autoactivation at physiological concentrations); Homo sapiens [Etscheid 2000]
- Protease nexin-1; Homo sapiens [Kanse 2008]
- Protease nexin-1 (inhibits FSAP enzymatic activity, which leads to the loss of the inhibitory effect of FSAP on platelet-derived growth factor-BB-mediated DNA synthesis and mitogen-activated protein kinase phosphorylation in vascular smooth-muscle cells. The FSAP-protease nexin-1 complex binds to the low-density lipoprotein receptor-related protein and is subsequently internalized. This binding is inhibited by receptor associated protein as well as heparin. The FSAP-inhibitor complexes are internalized via low-density lipoprotein receptor-related protein without influencing the platelet-derived growth factor-BB signal transduction pathway); Homo sapiens [Muhl 2007]

Ki:
- 0.00000088 mM for Aprotinin (pH 8.2, 37°C); Homo sapiens [Hunfeld 1999]

KM:
- 0.56 mM for DL-pyroglutamic acid-cyclohexylglycine-Arg 4-nitroanilide (pH 8.2, 37°C); Homo sapiens [Hunfeld 1999]
- 0.58 mM for D-Phe-Pip-Arg-4-nitroanilide (pH 8.2, 37°C); Homo sapiens [Hunfeld 1999]

Specific activity:
- improved FSAP activity test is developed; Homo sapiens [Stephan 2008]

Function:
- evolution (the active site residues of a serine proteinase are conserved in the serine protease domain of the enzyme. The enzyme has a similar domain structure and tissue distribution to those of human hyaluronan binding protein 2 (HABP2), putative phylogenetic tree); Pagrus major [Yoshida 2013]
- malfunction (the variant Marburg I polymorphism results in low enzymatic activity and is associated with an enhanced risk of carotid stenosis and stroke); Homo sapiens [Kanse 2012]
- metabolism (FSAP is exclusively activated by the positively charged surfaces polyethylenimine and poly-L-lysine, not by the negatively charged glass or self-assembled monolayer with carboxyl group termination or uncharged (Teflon AF) surfaces. Activation is concomitant with coagulation. A contact phase inhibitor diminishes coagulation to background levels for all surfaces except polyethylenimine); Homo sapiens [Sperling 2017]
- physiological function (FSAP alters fibrin clot properties by fibrinogenolysis. Treatment of human fibrinogen with FSAP releases truncated fibrinogen which shows a delayed thrombin-catalyzed polymerization and forms fibrin clots of reduced turbidity. The clots reveal a less coarse fibrin network with thinner fibers and a smaller pore size. FSAP-treated fibrinogen or plasma exhibits a significantly faster tissue plasminogen activator-driven lysis, which correlates exclusively with cleavage of fibrinogen and not with activation of plasminogen activators); Homo sapiens [Etscheid 2018]
- physiological function (factor VII-activating protease has potential effects on hemostasis); Homo sapiens [Sidelmann 2011]
- physiological function (phorbol ester-mediated neutrophil extracellular trap (NET) formation is marginally stimulated by FSAP. Plasma-derived FSAP as well as exogenous FSAP binds to NET, and FSAP and NETs colocalize in coronary thrombi from patients with acute myocardial infarction. No activation of pro-FSAP by NETs is evident, but after disintegration of NETs with DNase, a robust activation of pro-FSAP, due to release of histones from nucleosomes, is detected. The released histones are in turn degraded by FSAP. Histone cytotoxicity towards endothelial cells is neutralized by FSAP more potently than by activated protein C); Homo sapiens [Grasso 2018]
- physiological function (the enzyme plays roles in regulating inflammation, vascular function, fibrosis and atherosclerosis); Homo sapiens [Yamamoto 2011]
- physiological function (the enzyme regulates hemostasis- and remodeling-associated processes in the vasculature); Homo sapiens [Kanse 2012]
- physiological function (the serine protease is possibly involved in the extracellular matrix turnover. It might be involved in the post-mortem fish muscle softening); Pagrus major [Yoshida 2013]
- physiological function (upon stimulation of vascular smooth muscle cells (VSMC) and endothelial cells (EC) with FSAP, pathways significantly activated by FSAP include those related to inflammation, apoptosis and cell growth in VSMC and inflammation in EC. The key upregulated genes in VSMC are AREG, PTGS2 and IL6, and in EC these are SELE, VCAM1, and IL8. Secretion of IL6 in VSMC and IL8 in EC is also stimulated by FSAP. Recombinant wild type protease domain of FSAP, but not the Marburg I-isoform, can recapitulate most of these effects. In VSMC, but not EC, gene expression by FSAP is impaired by PAR1 (protease-activated receptor1) receptor antagonists); Homo sapiens [Byskov 2017]

Expression:
- up-regulated (in late pregnancy the plasma FSAP antigen and activity is significantly higher compared with levels in non-pregnant women and remains elevated after delivery, plasma FSAP levels in women using oral contraceptives are also significantly elevated compared to the control group. FSAP mRNA levels are strongly induced by estradiol in monocytes but not in hepatocytes); Homo sapiens [Parahuleva 2010]
- up-regulated (oral contraceptive use with preparartions containing ethinylestradiol, levonorgestrel, desogestrel, gestodene, and norgestimate increases the plasma measures of factor VII-activating protease); Homo sapiens [Sidelmann 2011]

Enzyme: EC 3.4.21.B1: hyaluronan-binding serine protease.
Protein:
- Homo sapiens, Bos taurus, Equus sp., Oryctolagus cuniculus, Mus musculus [Etscheid 2000, Romisch 2002, Etscheid 2002, Choi-Miura 2001a, Choi-Miura 2001b, Choi-Miura 2001c, Kannemeier 2001, Vostrov 2000, Etscheid 2005, Choi-Miura 2004, Parahuleva 2008, Muhl 2007, Shibamiya 2007, Kress 2006, Etscheid 2008, Wygrecka 2007, Kanse 2008, Parahuleva 2010, Kanse 2012, Yamamichi 2011, Yamamoto 2011, Sidelmann 2011]
- HABP2 (Q14520); Homo sapiens [Hunfeld 1999, Stephan 2008, Muhl 2009, Wasmuth 2009, Sperling 2017, Byskov 2017, Etscheid 2018, Kara 2017, Grasso 2018]
- HABP2 (S6B5D3) (gene HABP2; gene HABP2); Pagrus major [Yoshida 2013]

References:
[Etscheid 2000] Etscheid, M.; Hunfeld, A.; Konig, H.; Seitz, R.; Dodt, J. Activation of proPHBSP, the zymogen of a plasma hyaluronan binding serine protease, by an intermolecular autocatalytic mechanism (2000), Biol. Chem., 381, 1223-1231.
[Romisch 2002] Romisch, J. Factor VII activating protease (FSAP): a novel protease in hemostasis (2002), Biol. Chem., 383, 1119-1124.
[Etscheid 2002] Etscheid, M.; Beer, N.; Fink, E.; Seitz, R.; Johannes, D. The hyaluronan-binding serine protease from human plasma cleaves HMW and LMW kininogen and releases bradykinin (2002), Biol. Chem., 383, 1633-1643.
[Choi-Miura 2001a] Choi-Miura, N.H.; Yoda, M.; Saito, K.; Takahashi, K.; Tomita, M. Identification of the substrates for plasma hyaluronan binding protein (2001), Biol. Pharm. Bull., 24, 140-143.
[Choi-Miura 2001b] Choi-Miura, N.H.; Saito, K.; Takahashi, K.; Yoda, M.; Tomita, M. Regulation mechanism of the serine protease activity of plasma hyaluronan binding protein (2001), Biol. Pharm. Bull., 24, 221-225.
[Choi-Miura 2001c] Choi-Miura, N.H.; Takahashi, K.; Yoda, M.; Saito, K.; Mazda, T.; Tomita, M. Proteolytic activation and inactivation of the serine protease activity of plasma hyaluronan binding protein (2001), Biol. Pharm. Bull., 24, 448-452.
[Kannemeier 2001] Kannemeier, C.; Feussner, A.; Stohr, H.A.; Weisse, J.; Preissner, K.T.; Romisch, J. Factor VII and single-chain plasminogen activator-activating protease: activation and autoactivation of the proenzyme (2001), Eur. J. Biochem., 268, 3789-3796.
[Hunfeld 1999] Hunfeld, A.; Etscheid, M.; Konig, H.; Seitz, R.; Dodt, J. Detection of a novel plasma serine protease during purification of vitamin K-dependent coagulation factors (1999), FEBS Lett., 456, 290-294.
[Vostrov 2000] Vostrov, A.A.; Quitschke, W.W. Plasma hyaluronan-binding protein is a serine protease (2000), J. Biol. Chem., 275, 22978-22985.
[Etscheid 2005] Etscheid, M.; Beer, N.; Dodt, J. The hyaluronan-binding protease upregulates ERK1/2 and PI3K/Akt signalling pathways in fibroblasts and stimulates cell proliferation and migration (2005), Cell. Signal., 17, 1486-1494.
[Choi-Miura 2004] Choi-Miura, N.H. Novel human plasma proteins, IHRP (acute phase protein) and PHBP (serine protease), which bind to glycosaminoglycans (2004), Curr. Med. Chem. Cardiovasc. Hematol. Agents, 2, 239-248.
[Parahuleva 2008] Parahuleva, M.S.; Kanse, S.M.; Parviz, B.; Barth, A.; Tillmanns, H.; Bohle, R.M.; Sedding, D.G.; Hoelschermann, H. Factor Seven Activating Protease (FSAP) expression in human monocytes and accumulation in unstable coronary atherosclerotic plaques (2008), Atherosclerosis, 196, 164-171.
[Muhl 2007] Muhl, L.; Nykjaer, A.; Wygrecka, M.; Monard, D.; Preissner, K.T.; Kanse, S.M. Inhibition of PDGF-BB by Factor VII-activating protease (FSAP) is neutralized by protease nexin-1, and the FSAP-inhibitor complexes are internalized via LRP (2007), Biochem. J., 404, 191-196.
[Shibamiya 2007] Shibamiya, A.; Muhl, L.; Tannert-Otto, S.; Preissner, K.T.; Kanse, S.M. Nucleic acids potentiate Factor VII-activating protease (FSAP)-mediated cleavage of platelet-derived growth factor-BB and inhibition of vascular smooth muscle cell proliferation (2007), Biochem. J., 404, 45-50.
[Kress 2006] Kress, J.A.; Seitz, R.; Dodt, J.; Etscheid, M. Induction of intracellular signalling in human endothelial cells by the hyaluronan-binding protease involves two distinct pathways (2006), Biol. Chem., 387, 1275-1283.
[Etscheid 2008] Etscheid, M.; Kress, J.; Seitz, R.; Dodt, J. The hyaluronic acid-binding protease: a novel vascular and inflammatory mediator? (2008), Int. Immunopharmacol., 8, 166-170.
[Wygrecka 2007] Wygrecka, M.; Morty, R.E.; Markart, P.; Kanse, S.M.; Andreasen, P.A.; Wind, T.; Guenther, A.; Preissner, K.T. Plasminogen activator inhibitor-1 is an inhibitor of factor VII-activating protease in patients with acute respiratory distress syndrome (2007), J. Biol. Chem., 282, 21671-21682.
[Kanse 2008] Kanse, S.M.; Parahuleva, M.; Muhl, L.; Kemkes-Matthes, B.; Sedding, D.; Preissner, K.T. Factor VII-activating protease (FSAP): vascular functions and role in atherosclerosis (2008), Thromb. Haemost., 99, 286-289.
[Stephan 2008] Stephan, S.; Schwarz, H.; Borchert, A.; Bussfeld, D.; Quak, E.; Simshaeuser-Knaub, B.; Teigelkamp, S.; Behrens, F.; Vitzthum, F. Tests for the measurement of factor VII-activating protease (FSAP) activity and antigen levels in citrated plasma, their correlation to PCR testing, and utility for the detection of the Marburg I-polymorphism of FSAP (2008), Clin. Chem. Lab. Med., 46, 1109-1116.
[Muhl 2009] Muhl, L.; Hersemeyer, K.; Preissner, K.T.; Weimer, T.; Kanse, S.M. Structure-function analysis of factor VII activating protease (FSAP): sequence determinants for heparin binding and cellular functions (2009), FEBS Lett., 583, 1994-1998.
[Wasmuth 2009] Wasmuth, H.E.; Tag, C.G.; Van de Leur, E.; Hellerbrand, C.; Mueller, T.; Berg, T.; Puhl, G.; Neuhaus, P.; Samuel, D.; Trautwein, C.; Kanse, S.M.; Weiskirchen, R. The Marburg I variant (G534E) of the factor VII-activating protease determines liver fibrosis in hepatitis C infection by reduced proteolysis of platelet-derived growth factor BB (2009), Hepatology, 49, 775-780.
[Parahuleva 2010] Parahuleva, M.S.; Hoelschermann, H.; Erdogan, A.; Langanke, E.; Prickartz, I.; Parviz, B.; Weiskirchen, R.; Tillmanns, H.; Kanse, S.M. Factor Seven Activating Protease (FSAP) levels during normal pregnancy and in women using oral contraceptives (2010), Thromb. Res., 126, e36-e40.
[Kanse 2012] Kanse, S.M.; Declerck, P.J.; Ruf, W.; Broze, G.; Etscheid, M. Factor VII-activating protease promotes the proteolysis and inhibition of tissue factor pathway inhibitor (2012), Arterioscler. Thromb. Vasc. Biol., 32, 427-433.
[Yamamichi 2011] Yamamichi, S.; Fujiwara, Y.; Kikuchi, T.; Nishitani, M.; Matsushita, Y.; Hasumi, K. Extracellular histone induces plasma hyaluronan-binding protein (factor VII activating protease) activation in vivo (2011), Biochem. Biophys. Res. Commun., 409, 483-488.
[Yamamoto 2011] Yamamoto, E.; Nishimura, N.; Okada, K.; Sekido, C.; Yamamichi, S.; Hasumi, K. Inhibitors of autoactivation of plasma hyaluronan-binding protein (factor VII activating protease) (2011), Biol. Pharm. Bull., 34, 462-470.
[Sidelmann 2011] Sidelmann, J.J.; Skouby, S.O.; Kluft, C.; Winkler, U.; Vitzthum, F.; Schwarz, H.; Gram, J.; Jespersen, J. Plasma factor VII-activating protease is increased by oral contraceptives and induces factor VII activation in-vivo (2011), Thromb. Res., 128, e67-e72.
[Yoshida 2013] Yoshida, A.; Wang, Y.; Bae, I.; Cao, M.J.; Osatomi, K.; Hara, K. Molecular cloning and tissue distribution of hyaluronan binding protein 2 (HABP2) in red sea bream Pagrus major (2013), Comp. Biochem. Physiol. B, 165, 271-276.
[Sperling 2017] Sperling, C.; Maitz, M.F.; Grasso, S.; Werner, C.; Kanse, S.M. A positively charged surface triggers coagulation activation through factor VII activating protease (FSAP) (2017), ACS Appl. Mater. Interfaces, 9, 40107-40116 .
[Byskov 2017] Byskov, K.; Boettger, T.; Ruehle, P.F.; Nielsen, N.V.; Etscheid, M.; Kanse, S.M. Factor VII activating protease (FSAP) regulates the expression of inflammatory genes in vascular smooth muscle and endothelial cells (2017), Atherosclerosis, 265, 133-139 .
[Etscheid 2018] Etscheid, M.; Subramaniam, S.; Lochnit, G.; Zabczyk, M.; Undas, A.; Lang, I.M.; Hanschmann, K.M.; Kanse, S.M. Altered structure and function of fibrinogen after cleavage by Factor VII Activating Protease (FSAP) (2018), Biochim. Biophys. Acta Mol. Basis Dis., 1864, 3397-3406 .
[Kara 2017] Kara, E.; Manna, D.; Loeset, G..; Schneider, E.L.; Craik, C.S; Kanse, S. Analysis of the substrate specificity of Factor VII activating protease (FSAP) and design of specific and sensitive peptide substrates (2017), Thromb. Haemost., 117, 1750-1760 .
[Grasso 2018] Grasso, S.; Neumann, A.; Lang, I.M.; Etscheid, M.; von Köckritz-Blickwede, M.; Kanse, S.M. Interaction of factor VII activating protease (FSAP) with neutrophil extracellular traps (NETs) (2018), Thromb. Res., 161, 36-42 .